Glycerophospholipid metabolism in Wolinella succinogenes (strain ATCC 29543 / DSM 1740 / CCUG 13145 / JCM 31913 / LMG 7466 / NCTC 11488 / FDC 602W) (Vibrio succinogenes)

Class: Membrane lipid metabolism

Member: Glycerol-3-phosphate dehydrogenase [NAD(P)+], gene gpsA (WS2004), UniProt Q7M7Y3, EC 1.1.1.94
  dihydroxyacetone phosphate + NADH + H(+) => sn-glycerol 3-phosphate + NAD(+) [RHEA:11092]
  dihydroxyacetone phosphate + NADPH + H(+) => sn-glycerol 3-phosphate + NADP(+) [RHEA:11096]
  Location: Cytoplasm
  Function: Catalyzes the reduction of the glycolytic intermediate dihydroxyacetone phosphate (DHAP) to sn-glycerol 3-phosphate (G3P), the key precursor for phospholipid synthesis.
  Evidence for the pathway: by sequence model
